MNXR204954: reaction in the MetaNetX namespace

Reaction: (3R,4S,5S,6R)-2-{[(4E)-2-amino-3-hydroxyoctadec-4-en-1-yl]oxy}-6-(hydroxymethyl)oxane-3,4,5-triol (MNXM1371888) [side 1] + H(+) (MNXM1) [side 1] + ADP (MNXM40333) [side 1] + phosphate (MNXM9) [side 1] = (3R,4S,5S,6R)-2-{[(4E)-2-amino-3-hydroxyoctadec-4-en-1-yl]oxy}-6-(hydroxymethyl)oxane-3,4,5-triol (MNXM1371888) [side 2] + ATP (MNXM3) [side 1] + H2O (WATER) [side 1]
Mass and charge balanced. Transport between compartments.

The same reaction in each source database:
- VMH GLUSIDEtg: Water [Golgi] + ATP [Golgi] + D-glucosyl-N-acylsphingosine [extracellular] => h [Golgi] + D-glucosyl-N-acylsphingosine [Golgi] + hydrogenphosphate [Golgi] + ADP [Golgi]
- VMH GLUSIDEtl: Water [lysosome] + ATP [lysosome] + D-glucosyl-N-acylsphingosine [extracellular] => hydrogenphosphate [lysosome] + h [lysosome] + D-glucosyl-N-acylsphingosine [lysosome] + ADP [lysosome]
